Automatic matches of the figure's words to Homo sapiens gene names (unchecked): AGTR2, MTOR, ADAM17, IL6, RPTOR

Caption: Schematic of IL-6 trans-signaling pathway involvement in lung cell apoptosis and emphysema-like disease. Ruwanpura and colleagues () have demonstrated that inhibitors of IL-6 trans-signaling ameliorate apoptosis and emphysema-like phenotype induced by either cigarette smoke or by transgenic overexpression of gp130. These effects were associated with increased mechanistic target of rapamycin complex 1 (MTORC1) signaling and were inhibited by rapamycin. ATII = alveolar type II cells; MGK = megakaryocytes; sIL-6R = soluble IL-6 receptor; sgp130 = soluble gp130; TACE = ADAM 17.
Paper: Lost in Trans-IL-6 Signaling: Alveolar Type II Cell Death in Emphysema. Irina Petrache, et al. Am J Respir Crit Care Med. 2016 Dec 15;194(12):1441-1443. PMC5215037, Figure 1
Pathway figure: Schematic of IL-6 trans-signaling pathway involvement in lung cell apoptosis and emphysema-like disease
